(2E,8Z,11Z,14Z,17Z)-icosa-2,8,11,14,17-pentaenoyl-CoA (cpd35900) in ModelSEED biochemistry

formula C41H60N7O17P3S, charge -4, mass 1047.943; SMILES CC/C=C\C/C=C\C/C=C\C/C=C\CCCC/C=C/C(=O)SCCNC(=O)CCNC(=O)[C@H](O)C(C)(C)COP(=O)([O-])OP(=O)([O-])OC[C@H]1O[C@@H](n2cnc3c(N)ncnc32)[C@H](O)[C@@H]1OP(=O)([O-])[O-]; InChIKey PTROMSLVPFEIQJ-QPYOYMCKSA-J

Synonyms: (2E,8Z,11Z,14Z,17Z)-eicosapentaenoyl-CoA; (2E,8Z,11Z,14Z,17Z)-eicosapentaenoyl-CoA(4-); (2E,8Z,11Z,14Z,17Z)-eicosapentaenoyl-coenzyme A(4-); (2E,8Z,11Z,14Z,17Z)-icosapentaenoyl-CoA; (2E,8Z,11Z,14Z,17Z)-icosapentaenoyl-coenzyme A(4-); 2trans,8cis,11cis,14cis,17cis-icosapentaenoyl-CoA(4-); 3'-phosphonatoadenosine 5'-{3-[(3R)-3-hydroxy-4-({3-[(2-{[(2E,8Z,11Z,14Z,17Z)-icosa-2,8,11,14,17-pentaenoyl]sulfanyl}ethyl)amino]-3-oxopropyl}amino)-2,2-dimethyl-4-oxobutyl] diphosphate}

MetaCyc CPD-17264; ChEBI 76458

Formed in:
- (3R,8Z,11Z,14Z,17Z)-3-hydroxyicosa-8,11,14,17-tetraenoyl-CoA <=> H2O + (2E,8Z,11Z,14Z,17Z)-icosa-2,8,11,14,17-pentaenoyl-CoA (rxn47260)
Consumed in:
- Donor-H2 + (2E,8Z,11Z,14Z,17Z)-icosa-2,8,11,14,17-pentaenoyl-CoA <=> (8Z,11Z,14Z,17Z)-Icosatetraenoyl-CoA + Acceptor (rxn42282)
- NADPH + H+ + (2E,8Z,11Z,14Z,17Z)-icosa-2,8,11,14,17-pentaenoyl-CoA => NADP + (8Z,11Z,14Z,17Z)-Icosatetraenoyl-CoA (rxn50989)